MNXR204245: reaction in the MetaNetX namespace

Reaction: PMF (MNXM01) [side 1] + Arginyl-Arginyl-Lysine (MNXM1560561) [side 1] = PMF (MNXM01) [side 2] + Arginyl-Arginyl-Lysine (MNXM1560561) [side 2]
Mass and charge balanced. Transport between compartments.
Compounds:
- PMF (MNXM01; mnx:PMF), H, charge 1, SMILES [H+]
- Arginyl-Arginyl-Lysine (MNXM1560561; vmhM:argarglys), C18H41N10O4, charge 3, SMILES [H]/N=C(/N)NCCCC(N=C(O)C([NH3+])CCCNC(N)=[NH2+])C(O)=NC(CCCC[NH3+])C(=O)O

The same reaction in each source database:
- VMH ARGARGLYSt: h [extracellular] + Arginyl-Arginyl-Lysine [extracellular] => h [cytosol] + Arginyl-Arginyl-Lysine [cytosol]
